# 3-(1-Carboxyvinyloxy)anthranilate <=> 3,4-Dihydro-2-methylene-3-oxo-2H-1,4-benzoxazine-5-carboxylate
KEGG reaction R11362

Equation:
3-(1-Carboxyvinyloxy)anthranilate <=> 3,4-Dihydro-2-methylene-3-oxo-2H-1,4-benzoxazine-5-carboxylate

Compounds:
3-(1-Carboxyvinyloxy)anthranilate (C19686, C10H9NO5)
3,4-Dihydro-2-methylene-3-oxo-2H-1,4-benzoxazine-5-carboxylate (C21306, C10H7NO4)

Substrate-product pairs:
3-(1-Carboxyvinyloxy)anthranilate / 3,4-Dihydro-2-methylene-3-oxo-2H-1,4-benzoxazine-5-carboxylate (RC03428)

Pathways:
Biosynthesis of enediyne antibiotics (map01059)
Metabolic pathways (map01100)
Biosynthesis of secondary metabolites (map01110)

Modules:
C-1027 benzoxazolinate moiety biosynthesis, chorismate => benzoxazolinyl-CoA (M00826)

Orthologs:
benzoxazolinate moiety biosynthesis protein SgcD5 (sgcD5, K21176)

Comment:
unclear reaction
incomplete reaction
